Reaction: NADH + H(+) + 3-dehydrolevoglucosan = levoglucosan + NAD(+)
Mass and charge balanced.
Compounds:
- NADH (MNXM10; chebi:57945), C21H27N7O14P2, charge -2, SMILES NC(=O)C1=CN([C@@H]2O[C@H](COP(=O)([O-])OP(=O)([O-])OC[C@H]3O[C@@H](N4C=NC5=C4N=CN=C5N)[C@H](O)[C@@H]3O)[C@@H](O)[C@H]2O)C=CC1
- H(+) (MNXM1; mnx:PROTON), H, charge 1, SMILES [H+]
- 3-dehydrolevoglucosan (MNXM747795; chebi:144894), C6H8O5, charge 0, SMILES O=C1[C@@H](O)[C@@H]2OC[C@@H](O2)[C@H]1O
- levoglucosan (MNXM60012; chebi:30997), C6H10O5, charge 0, SMILES O[C@@H]1[C@@H](O)[C@@H]2OC[C@@H](O2)[C@H]1O
- NAD(+) (MNXM8; chebi:57540), C21H26N7O14P2, charge -1, SMILES NC(=O)C1=CC=C[N+]([C@@H]2O[C@H](COP(=O)([O-])OP(=O)([O-])OC[C@H]3O[C@@H](N4C=NC5=C4N=CN=C5N)[C@H](O)[C@@H]3O)[C@@H](O)[C@H]2O)=C1

The same reaction in each source database:
- KEGG: Levoglucosan + NAD+ <=> 3-Dehydrolevoglucosan + NADH + H+
- MetaCyc: levoglucosan + NAD+ <=> 3-dehydrolevoglucosan + NADH + H+
- Rhea: levoglucosan + NAD(+) = 3-dehydrolevoglucosan + NADH + H(+)

Names: 1,6-anhydro-beta-D-glucopyranose:NAD+ 3-oxidoreductase; levoglucosan dehydrogenase
EC numbers: 1.1.1.425 (levoglucosan dehydrogenase)
Source identifiers: KEGG R12713, MetaCyc RXN-20952, Rhea 62392
MetaNetX MNXR165163
